Flusulfamide
KEGG compound C18521

Properties
- Formula: C13H7Cl2F3N2O4S
- Exact mass: 413.9456
- Mol weight: 415.17

Classification
- Pesticides > Pesticides > Fungicides > Amide fungicides

Cross-references
- CAS: 106917-52-6
- PubChem: 124489195
